Hydrogen sulfide biosynthesis in Salmonella choleraesuis (strain SC-B67)

Class: Sulfur metabolism

Sub-pathway: sulfite from sulfate
Step 1 of 3: Sulfate adenylyltransferase subunit 2, gene cysD (SCH_2867), UniProt Q57KI9, EC 2.7.7.4
  sulfate + ATP + H(+) = adenosine 5'-phosphosulfate + diphosphate [RHEA:18133]
  Function: With CysN forms the ATP sulfurylase (ATPS) that catalyzes the adenylation of sulfate producing adenosine 5'-phosphosulfate (APS) and diphosphate, the first enzymatic step in sulfur assimilation pathway. APS synthesis involves the formation of a high-energy phosphoric-sulfuric acid anhydride bond driven by GTP hydrolysis by CysN coupled to ATP hydrolysis by CysD.
  Evidence for the pathway: by sequence model
Step 1 of 3: Sulfate adenylyltransferase subunit 1, gene cysN (SCH_2866), UniProt Q57KJ0, EC 2.7.7.4
  sulfate + ATP + H(+) = adenosine 5'-phosphosulfate + diphosphate [RHEA:18133]
  Function: With CysD forms the ATP sulfurylase (ATPS) that catalyzes the adenylation of sulfate producing adenosine 5'-phosphosulfate (APS) and diphosphate, the first enzymatic step in sulfur assimilation pathway. APS synthesis involves the formation of a high-energy phosphoric-sulfuric acid anhydride bond driven by GTP hydrolysis by CysN coupled to ATP hydrolysis by CysD.
  Evidence for the pathway: by sequence model
Step 2 of 3: Adenylyl-sulfate kinase, gene cysC (SCH_2865), UniProt Q57KJ1, EC 2.7.1.25
  adenosine 5'-phosphosulfate + ATP = 3'-phosphoadenylyl sulfate + ADP + H(+) [RHEA:24152]
  Function: Catalyzes the synthesis of activated sulfate.
  Evidence for the pathway: by sequence model
Step 3 of 3: Phosphoadenosine 5'-phosphosulfate reductase, gene cysH (SCH_2877), UniProt Q57KH9, EC 1.8.4.8
  [thioredoxin]-disulfide + sulfite + adenosine 3',5'-bisphosphate + 2 H(+) = [thioredoxin]-dithiol + 3'-phosphoadenylyl sulfate [RHEA:11724]
  Location: Cytoplasm
  Evidence for the pathway: by sequence model

Sub-pathway: hydrogen sulfide from sulfite (NADPH route)
Step 1 of 1: Sulfite reductase [NADPH] hemoprotein beta-component, gene cysI (SCH_2878), UniProt Q57KH8, EC 1.8.1.2
  hydrogen sulfide + 3 NADP(+) + 3 H2O = sulfite + 3 NADPH + 4 H(+) [RHEA:13801]
  Cofactors: siroheme, [4Fe-4S] cluster
  Function: Component of the sulfite reductase complex that catalyzes the 6-electron reduction of sulfite to sulfide. This is one of several activities required for the biosynthesis of L-cysteine from sulfate.
  Evidence for the pathway: by sequence model
Step 1 of 1: Sulfite reductase [NADPH] flavoprotein alpha-component, gene cysJ (SCH_2879), UniProt Q57KH7, EC 1.8.1.2
  hydrogen sulfide + 3 NADP(+) + 3 H2O = sulfite + 3 NADPH + 4 H(+) [RHEA:13801]
  Cofactors: FAD, FMN
  Function: Component of the sulfite reductase complex that catalyzes the 6-electron reduction of sulfite to sulfide. This is one of several activities required for the biosynthesis of L-cysteine from sulfate. The flavoprotein component catalyzes the electron flow from NADPH -> FAD -> FMN to the hemoprotein component.
  Evidence for the pathway: by sequence model
